Toxicity of botulinum toxin type E (botE)

Organism: Homo sapiens
Source: Reactome R-HSA-5250992

Part of: Clostridium neurotoxicity

Botulinum toxin type E (botE, also known as BoNT/E), a disulfide-bonded heavy chain (HC) - light chain (LC) heterodimer (“dichain”), enters the gut typically as a result of consuming contaminated food (Hatheway 1995), as a complex with nontoxic nonhemagglutinin protein (NTNHA, encoded by the C. botulinum ntnha gene) (Benefield et al. 2013). The complex protects the toxin from degradation in the gut and mediates its association with the gut epithelium and transcytosis to enter the circulation (Fujinaga et al. 2013). Circulating toxin molecules associate with gangliosides and synaptic vesicle protein 2 (SV2) exposed by exocytosis at a synapse of a target neuron (Dong et al. 2008; Yowler & Schengrund 2004). Vesicle recycling brings the toxin into the neuron where the vesicle is acidified (Sudhoff 2004). The lowered pH induces a conformational change in the toxin: its HC forms a passage in the vesicle membrane through which its LC is extruded into the neuronal cytosol and released by reduction of the HC - LC disulfide bond (Montal 2010). The LC then catalyzes the cleavage of synaptosome-associated protein 25 (SNAP25) on the cytosolic face of the neuronal plasma membrane (Binz et al. 1994; Schiavo et al. 1993), thereby inhibiting synaptic vesicle fusion with the plasma membrane and exocytosis.
PMID: 20233039, 23239348, 8243676, 15217342, 8294407, 23509303, 18815274, 15514477, 8542759

Steps in order:

1. Transcytosis and dissociation of botE:NTNHA
The bacterial botE:NTNHA complex, consisting of a Botulinum toxin type E (botE, also known as BoNT/E) disulfide bonded heavy chain (HC) - light chain (LC) heterodimer (“dichain”) associated with nontoxic nonhemagglutinin protein (NTNHA) (Benefield et al. 2013), associates with the plasma membrane of a human cell (in vivo, the apical surface of a gut epithelial cell) and undergoes transcytosis. While the molecular details of transcytosis remain to be established definitively, the process enables the toxin heterodimer to cross the epithelial cell layer and enter the circulation (Fujinaga et al. 2013; Simpson 2004).
BoNT/E:NTNHA => botE HC:LC dimer + ntnha
Location: extracellular region
Where:
  BoNT/E:NTNHA = complex of botE HC:LC dimer, ntnha
  botE HC:LC dimer = complex of BoNT Light chain Type E, botE HC disulfide bonded
  BoNT Light chain Type E = complex of Zn2+, botE LC disulfide bonded
  botE LC disulfide bonded: with L-cystine (cross-link) at 412
  botE HC disulfide bonded: with L-cystine (cross-link) at 426
PMID: 23239348, 23509303, 14744243
Leads to: step 2

2. botE HC:LC binds SV2A or B and GT1b on the target cell surface
The Botulinum toxin type E disulfide bonded heavy chain - light chain heterodimer (botE HC:LC, encoded by the C. botulinum botE gene) (Kumaran et al. 2009) binds ganglioside GT1b and synaptic vesicle protein 2A (SV2A) or 2B (SV2B) on the plasma membrane of a human target cell. In vivo, this process specifically targets synapses at neuromuscular junctions, where toxin association with ganglioside may position it to bind efficiently to SV2A or B when those proteins are exposed at the cell surface by exocytosis (Dong et al. 2008; Rummel et al. 2009).
botE HC:LC dimer [extracellular region] + SV2A,B [plasma membrane] + GT1b ganglioside [plasma membrane] => botE:SV2:GT1b [plasma membrane]
Where:
  SV2A,B = any of SV2A, SV2B
  GT1b ganglioside = ganglioside GT1b
  botE:SV2:GT1b = complex of SV2A,B, BoNT/E HC:LC dimer, GT1b ganglioside
  BoNT/E HC:LC dimer = complex of botE HC disulfide bonded, BoNT Light chain Type E
PMID: 19118561, 19650874, 18815274
Leads to: step 3

3. botE:SV2:GT1b internalized from target cell plasma membrane to synaptic vesicle membrane
Synaptic vesicles re-form rapidly after exocytosis, carrying vesicle membrane proteins that had been exposed on the cell surface by exocytosis back into the cell (Sudhoff 2004). The botulinum toxin type E disulfide bonded heavy chain - light chain heterodimer (botE HC:LC) bound to ganglioside GT1b and synaptic vesicle protein 2A (SV2A) or 2B (SV2B) is inferred to be taken up as well, delivering it to the re-formed synaptic vesicle.
botE:SV2:GT1b [plasma membrane] => botE:SV2:GT1b [synaptic vesicle membrane]
PMID: 15217342
Leads to: step 4

4. botE HC transports botE LC from target cell synaptic vesicle membrane into cytosol
By analogy to the process described for botulinum toxin type A (Koriazova and Montal 2003; Montal 2010), acidification, a normal step in synaptic vesicle recycling, is inferred to cause a conformational change in the botulinum toxin type E disulfide bonded heavy chain - light chain dimer (botE HC:LC) it contains, allowing the HC part of the toxin to function as a channel through which its LC part is extruded into the neuronal cytosol. The HC - LC disulfide bond is cleaved. Recent studies in vitro suggest that GT1b ganglioside associated with the toxin may play a role in this process (Sun et al. 2012).
botE:SV2:GT1b [synaptic vesicle membrane] => botE LC:Zn2+ [cytosol] + GT1b ganglioside [synaptic vesicle membrane] + SV2A,B [synaptic vesicle membrane] + botE HC [synaptic vesicle membrane]
Enzyme or catalyst: botE:SV2:GT1b [synaptic vesicle membrane], transmembrane protein transporter activity (active unit: botE HC disulfide bonded)
Activated by: H+ [synaptic vesicle lumen]
Where:
  botE LC:Zn2+ = complex of botE LC, Zn2+
PMID: 20233039, 12459720, 22720883
Leads to: step 5

5. botE LC cleaves target cell SNAP25
Botulinum toxin type E light chain (botE LC), in the cytosol of a target cell, catalyzes the removal of a carboxyterminal peptide from synaptosomal-associated protein 25 (SNAP25). botE LC is a zinc metalloprotease (Binz et al. 1994; Schiavo et al. 1993; Vaidyanathan et al. 1999). SNAP25 is associated with the cytosolic face of the target cell plasma membrane where it forms part of a complex required for synaptic vesicle docking and exocytosis. Its cleavage by botulinum toxin blocks synaptic vesicle fusion with the plasma membrane and neurotransmitter release and in vivo leads to a long lasting flaccid paralysis (Sudhof et al, 1993; Sudhof 2004).
SNAP25 {S-palmitoyl-L-cysteine at 85, S-palmitoyl-L-cysteine at 88, S-palmitoyl-L-cysteine at 90, S-palmitoyl-L-cysteine at 92} [plasma membrane] => SNAP25(1-198) {S-palmitoyl-L-cysteine at 85, S-palmitoyl-L-cysteine at 88, S-palmitoyl-L-cysteine at 90, S-palmitoyl-L-cysteine at 92} [plasma membrane] + SNAP25(199-206) [cytosol]
Enzyme or catalyst: botE LC:Zn2+ [cytosol], metalloendopeptidase activity (EC 3.4.24.-)
PMID: 8402889, 8243676, 15217342, 8294407, 9886085

Genes (3): SNAP25, SV2A, SV2B
Clostridium botulinum genes: botE, ntnha